EC 4.2.3.17: taxadiene synthase

Other names: taxa-4(5),11(12)-diene synthase; taxadiene cyclase
Class: Lyases (EC 4.-.-.-) > Carbon-oxygen lyases (EC 4.2.-.-) > Acting on phosphates (EC 4.2.3.-)
Reaction catalysed:
- (2E,6E,10E)-geranylgeranyl diphosphate = taxa-4(5),11(12)-diene + diphosphate
Rhea reactions: (2E,6E,10E)-geranylgeranyl diphosphate = taxa-4(5),11(12)-diene + diphosphate (RHEA:20912)
Comments:
- This is the committed step in the biosynthesis of the diterpenoid antineoplastic drug Taxol (paclitaxel).
- The cyclization involves a 1,5-hydride shift.
Cofactors recorded on its proteins: Mg(2+) (4)
Pathways recorded on its proteins:
- Alkaloid biosynthesis; taxol biosynthesis; taxa-4(20),11-dien-5alpha-ol from geranylgeranyl diphosphate (4)

Swiss-Prot proteins (4 in 3 organisms):
- Taxus baccata (English yew): TDC1 (Q93YA3)
- Taxus brevifolia (Pacific yew): TDC1 (Q41594)
- Taxus chinensis (Chinese yew) (Taxus wallichiana var. chinensis): TDC1 (Q9FT37), TDC2 (A0AA38CJ97)
